Pathway figure: Ketone body metabolism pathway
Paper: Comparison of Ketogenesis and Ketolysis Defects: A Retrospective Single-Center Study of 30 Patients. Ayca Burcu Kahraman, et al. Turk Arch Pediatr. 2025 Sep;60(5). PMC12432195, F1

Caption: Ketone body metabolism pathway. This schematic illustration outlines the key steps involved in hepatic ketone body synthesis (ketogenesis) and peripheral utilization (ketolysis). In the liver, acetyl-CoA derived from fatty acid β-oxidation is converted to acetoacetyl-CoA (AcAc-CoA), which is then transformed into 3-hydroxy-3-methylglutaryl-CoA (HMG-CoA) by HMG-CoA synthase 2 (HMGCS2). Subsequently, HMG-CoA is cleaved by HMG-CoA lyase to yield acetoacetate (AcAc), which may be reduced to D-3-hydroxybutyric acid (3HB) or spontaneously decarboxylate to acetone (not shown). In extrahepatic tissues, acetoacetate is activated to acetoacetyl-CoA by succinyl-CoA:3-oxoacid CoA transferase and then cleaved into 2 acetyl-CoA molecules by mitochondrial acetoacetyl-CoA thiolase (ACAT1) for energy production. 3HB, D-3-hydroxy-n-butyric acid; Ac-CoA, acetyl-CoA; AcAc-CoA, acetoacetyl-CoA; AcAc, acetoacetic acid; HMG-CoA; 3-hydroxy-3-methylglutaryl-CoA; HMGCS2, 3-hydroxy-3-methylglutaryl-CoA synthase 2; TIG, tiglyglycine
